MAPKAP1 (Homo sapiens): relations recorded in Comparative Toxicogenomics Database
Pathway Commons computed the links between genes from records about chemicals. Many just mean that two genes share a chemical or a treatment in the cited papers.

MAPKAP1 has its expression controlled by INS [PMID 28628672]; NOG [PMID 27188386].
MAPKAP1 is affected by 3-isobutyl-1-methyl-7H-xanthine [PMID 28628672]; 3-methylcholanthrene [PMID 20348232]; 4,4'-sulfonyldiphenol [PMID 31601247]; 5-fluorouracil [PMID 16557594]; Aflatoxin B2 alpha [PMID 30157460]; FR900359 [PMID 37730182]; Resveratrol [PMID 23557933]; aflatoxin B1 [PMID 27153756, 30157460]; atrazine [PMID 22378314]; benzo[a]pyrene [PMID 20064835, 20106945, 21632981, 30157460]; benzo[e]pyrene [PMID 30157460]; bisphenol A [PMID 28628672]; bortezomib [PMID 20977926]; butanal [PMID 26079696]; caffeine [PMID 35688186]; cannabidiol [PMID 27714895, 27918106, 30096889]; carbamazepine [PMID 25979313]; cisplatin [PMID 19561079, 27594783]; cobalt dichloride [PMID 19320972]; dexamethasone [PMID 28628672]; diethylstilbestrol [PMID 36621641]; dorsomorphin [PMID 27188386]; ethyl methanesulfonate [PMID 23649840]; formaldehyde [PMID 23649840]; hydrogen peroxide [PMID 18951874].
MAPKAP1 is affected by indometacin [PMID 28628672]; leflunomide [PMID 28988120]; methapyrilene [PMID 30157460]; methyl methanesulfonate [PMID 23649840, 26011545]; paracetamol [PMID 21420995]; temozolomide [PMID 31758290]; valproic acid [PMID 21427059, 23179753, 25192806, 26272509, 27188386, 28001369 and 1 more].
MAPKAP1 is in a complex with AHR.